Caption: Influence of ultrasound irradiation on synthesis pathway of efficient nanostructured MFI-type aluminosilicate catalyst.
Paper: Ultrasound-assisted rapid hydrothermal design of efficient nanostructured MFI-Type aluminosilicate catalyst for methanol to propylene reaction. Parisa Sadeghpour, et al. Ultrason Sonochem. 2021 Apr;72:105416. PMC7803814, Fig. 7
Pathway figure: Influence of ultrasound irradiation on synthesis pathway of efficient nanostructured MFI-type aluminosilicate catalyst
